Regulon: EutR regulon
Organism: Chromohalobacter salexigens DSM 3043
Source: RegPrecise 3
Regulator type: Transcription factor
Size: 8 genes in 2 operons
Method: comparative genomics reconstruction; positions are relative to the first gene's start codon
Biological process: Ethanolamine utilization
Effector: Ethanolamine
Regulator family: RpiR
Regulator locus tag: Csal_0674
Regulog: EutR - Oceanospirillales/Alteromonadales

Regulated operons:
- eutA-eutQ-eutM-eutP-eutB-eutX-eutY. Site: TTTGAAAAAATATTGACACG at -64 (score 4.8). Genes: eutA (Csal_0675): N-formylglutamate amidohydrolase; eutQ (Csal_0676): TRAP-type ethanolamine transport system, small permease component; eutM (Csal_0677): TRAP-type ethanolamine transport system, large permease component; eutP (Csal_0678): TRAP-type ethanolamine transport system, periplasmic component; eutB (Csal_0679): glutamine synthetase family protein; eutX (Csal_0680): aldehyde dehydrogenase; eutY (Csal_0681): alcohol dehydrogenase.
- eutR. Site: CGTGTCAATATTTTTTCAAA at -84 (score 4.8). Genes: eutR (Csal_0674): Transcriptional regulator of ethanolamine utilization, RpiR family.
